A compound

Properties:
* Formula: C32H32O16S4
* Exact mass: 800.0573
* Mol weight: 800.8469

The compound described above: TS-TM-calix(4)arene
KEGG compound C13704
Also called: 5,11,17,23-Tetrasulfonato-25,26,27,28-tetramethoxy-calix(4)arene

Cross-references:
* PubChem: 586293
* ChEBI: 34991
* NIKKAJI: J2.234.019K J2.786.088E
